Pathway: ppGpp biosynthesis
Organism: Salmonella choleraesuis (strain SC-B67)

Class: Purine metabolism

Sub-pathway: ppGpp from GTP
Step 2 of 2: Guanosine-5'-triphosphate,3'-diphosphate pyrophosphatase, gene gppA (SCH_3819), UniProt Q57HT7, EC 3.6.1.40
  guanosine 3'-diphosphate 5'-triphosphate + H2O = guanosine 3',5'-bis(diphosphate) + phosphate + H(+) [RHEA:13073]
  Function: Catalyzes the conversion of pppGpp to ppGpp. Guanosine pentaphosphate (pppGpp) is a cytoplasmic signaling molecule which together with ppGpp controls the 'stringent response', an adaptive process that allows bacteria to respond to amino acid starvation, resulting in the coordinated regulation of numerous cellular activities.
  Evidence for the pathway: by sequence model
